ID1 (inhibitor of DNA binding 1, dominant negative helix-loop-helix protein)
Signalling relations curated in SPIKE. Organism: Homo sapiens.

- Member of: IDs (family)
- Upstream: FOXO3 inhibits (-) ID1 by transcription regulation [Birkenkamp 2007, PMID 17132628]
- Upstream: FOXO3 regulates (effect not stated) ID1 by transcription regulation [Birkenkamp 2007, PMID 17132628]
- Downstream: ID1 inhibits (-) ATOH1 by transcription regulation [Jones 2006, PMID 16407553]
- Interacts with: ARID3A [PMID 18583319]; PSMD4 [PMID 9235903, 17891176]; HES1 [PMID 10022839]; CASK [PMID 15694377]; IFI16 [PMID 11940648]; ELK4 [PMID 10022839]; CAV2 [PMID 17855368]; MYF6 [PMID 9242638]; MYF5 [PMID 9242638]; TCF4 [PMID 11756408]; TCF3 [PMID 1922066]; MYOD1 [PMID 1922066]; ELK1 [PMID 10022839]